Regulator: OXSR1
Type: protein
Organism: Homo sapiens
Identifier: O95747
Protein name: Serine/threonine-protein kinase OSR1

Targets:
- OXSR1 up-regulates the activity of SLC12A1 by phosphorylation at Ser130, Thr105, Ser91, Thr100. PMID 21321328
- OXSR1 up-regulates SLC12A2 by phosphorylation at Thr212, Thr207, Thr203. PMID 12145304, PMID 16669787
- OXSR1 up-regulates SLC12A3 by phosphorylation at Thr60. PMID 18270262
- OXSR1 down-regulates the activity of PAK1 by phosphorylation at Thr84. PMID 14707132